MNXR122711: RXN-9217.c

Reaction: diphosphate (MNXM11) + CO2 (MNXM13) + 2-demethylmenaquinol-6 (MNXM8527) = H(+) (MNXM1) + 1,4-dihydroxy-2-naphthoate (MNXM552) + all-trans-hexaprenyl diphosphate (MNXM726465)
Mass and charge balanced.
EC numbers: 2.5.1.74 (1,4-dihydroxy-2-naphthoate polyprenyltransferase)

The same reaction in each source database:
- MetaCyc RXN-9217: H+ + all-trans-hexaprenyl diphosphate + 1,4-dihydroxy-2-naphthoate => demethylmenaquinol-6 + diphosphate + CO2
- Rhea 44800: 1,4-dihydroxy-2-naphthoate + all-trans-hexaprenyl diphosphate + H(+) = 2-demethylmenaquinol-6 + CO2 + diphosphate
- ModelSEED rxn21344 (RXN-9217.c): all-trans-Hexaprenyl diphosphate + 1-4-Dihydroxy-2-naphthoate = CO2 + PPi + DMKH2-6
